EC 3.1.1.108: iron(III) enterobactin esterase

Class: Hydrolases (EC 3.-.-.-) > Acting on ester bonds (EC 3.1.-.-) > Carboxylic ester hydrolases (EC 3.1.1.-)
Reaction catalysed:
- Fe(III)-enterobactin + 3 H2O + H(+) = Fe(III)-[N-(2,3-dihydroxybenzoyl)-L-serine] + 2 N-(2,3-dihydroxybenzoyl)-L-serine
Rhea reactions: Fe(III)-enterobactin + 3 H2O + H(+) = Fe(III)-[N-(2,3-dihydroxybenzoyl)-L-serine] + 2 N-(2,3-dihydroxybenzoyl)-L-serine (RHEA:30111)
Comments:
- The enzyme, isolated from the bacterium Escherichia coli, allows the bacterium to grow in limited iron conditions.
- It can also act on enterobactin (with no complexed iron) and the aluminum(III) analog of iron(III) enterobactin.
- The trimer formed is further hydrolyzed to form the dimer and the monomer.

Swiss-Prot proteins (5 in 5 organisms):
- Dickeya dadantii (strain 3937) (Erwinia chrysanthemi (strain 3937)): fes (O51900)
- Escherichia coli (strain K12): fes (P13039)
- Escherichia coli O6:H1 (strain CFT073 / ATCC 700928 / UPEC): fes (A0A0H2V760)
- Pseudomonas aeruginosa (strain ATCC 15692 / DSM 22644 / CIP 104116 / JCM 14847 / LMG 12228 / 1C / PRS 101 / PAO1): pfeE (Q9I0F2)
- Yersinia enterocolitica: fes (Q56855)
